MNXR179298: ALLYSINE-DEHYDROG-RXN

Reaction: NADH + L-2-aminoadipate = (S)-2-amino-6-oxohexanoate + NAD(+)
Not balanced or not checked.
Compounds:
- NADH (MNXM10; chebi:57945), C21H27N7O14P2, charge -2, SMILES NC(=O)C1=CN([C@@H]2O[C@H](COP(=O)([O-])OP(=O)([O-])OC[C@H]3O[C@@H](N4C=NC5=C4N=CN=C5N)[C@H](O)[C@@H]3O)[C@@H](O)[C@H]2O)C=CC1
- L-2-aminoadipate (MNXM1368894; chebi:58672), C6H10NO4, charge -1, SMILES [NH3+][C@@H](CCCC(=O)[O-])C(=O)[O-]
- (S)-2-amino-6-oxohexanoate (MNXM1364547; chebi:58321), C6H11NO3, charge 0, SMILES [NH3+][C@@H](CCCC=O)C(=O)[O-]
- NAD(+) (MNXM8; chebi:57540), C21H26N7O14P2, charge -1, SMILES NC(=O)C1=CC=C[N+]([C@@H]2O[C@H](COP(=O)([O-])OP(=O)([O-])OC[C@H]3O[C@@H](N4C=NC5=C4N=CN=C5N)[C@H](O)[C@@H]3O)[C@@H](O)[C@H]2O)=C1

The same reaction in each source database:
- ModelSEED rxn30608 (ALLYSINE-DEHYDROG-RXN; reac_176): NAD + Allysine = NADH + L-2-Aminoadipate
